Relations of Homo sapiens NDP in Comparative Toxicogenomics Database, through Pathway Commons
Gene-to-gene relations here were derived automatically, often by joining two papers through a shared chemical. They need not mean that one gene acts on the other.

NDP has its expression controlled by NOG [PMID 27188386]; PPARA [PMID 19710929].
NDP is affected by 17beta-estradiol [PMID 17404688, 20660070]; 2,2',4,4'-Tetrabromodiphenyl ether [PMID 19095052]; Archazolid B [PMID 25218289]; Arsenic Trioxide [PMID 26705709]; aflatoxin B1 [PMID 27153756]; belinostat [PMID 26272509, 27188386]; benzo[a]pyrene [PMID 27901495]; caffeic acid [PMID 19442820]; dorsomorphin [PMID 27188386]; entinostat [PMID 26272509, 27188386]; geraniol [PMID 27683099]; mercury dibromide [PMID 26272509, 27188386]; methylmercury chloride [PMID 34089799]; mifepristone [PMID 17584828]; nickel atom [PMID 24768652]; p-chloromercuribenzoic acid [PMID 26272509, 27188386]; panobinostat [PMID 26272509, 27188386]; phenylmercury acetate [PMID 26272509, 27188386]; pirinixic acid [PMID 19710929]; progesterone [PMID 17404688, 20660070, 22238285]; temozolomide [PMID 31758290]; trichostatin A [PMID 24935251]; valproic acid [PMID 23179753, 24935251, 25192806, 29154799].